Organism: Saccharomyces cerevisiae S288C
Source: CYC2008 curated catalogue

Subunits:
1. FKS1
2. RHO1

Method: Co-purification
References: PMID 8602515

Complex: 1,3-beta-glucan synthase complex (Fks1p/Rho1p)